Kinetic measurements of one enzymatic reaction
Homo sapiens: long-chain-aldehyde dehydrogenase (EC 1.2.1.48). Source: Human liver fatty aldehyde dehydrogenase: microsomal localization, purification, and biochemical characterization (PMID 9133646).
  - forward direction; tissue liver; pH 9.8, 37 °C; concentration(unknown compound) 0.005 mg/ml, Km(Dihydrophytal) 6e-06 M, concentration(NAD+) 0.0015 M, Vmax/Km(Dihydrophytal) 21.67 l g^-1 s^-1, Vmax 0.0001333 mol s^-1 g^-1

Reaction: NAD+ + H2O + Dihydrophytal <-> Unknown + NADH + H+ (SABIO-RK)